2-phenylethanol + 2 Fe(III)-[cytochrome c] = 2-phenylacetaldehyde + 2 Fe(II)-[cytochrome c] + 2 H(+)
Rhea reaction RHEA:79319

Left side:
- 2-phenylethanol: CHEBI:49000; formula C8H10O, charge 0; SMILES OCCc1ccccc1
- 2 x Fe(III)-[cytochrome c]: GENERIC:14399; reactive part Fe(3+) (CHEBI:29034)
Right side:
- 2-phenylacetaldehyde [phenylacetaldehyde]: CHEBI:16424; formula C8H8O, charge 0; SMILES O=CCc1ccccc1
- 2 x Fe(II)-[cytochrome c]: GENERIC:10350; reactive part Fe(2+) (CHEBI:29033)
- 2 x H(+) [hydron]: CHEBI:15378; formula H, charge 1; SMILES [H+]
Reaction SMILES (left to right): OCCC1=CC=CC=C1.[Fe+3].[Fe+3]>>[H]C(=O)CC1=CC=CC=C1.[Fe+2].[Fe+2].[H+].[H+]
Status: approved, chemically balanced.
Gene Ontology function: GO:0052934 alcohol dehydrogenase (cytochrome c) activity
Cross-references: MetaCyc RXN-21540
Specific form of: a primary alcohol + 2 Fe(III)-[cytochrome c] = an aldehyde + 2 Fe(II)-[cytochrome c] + 2 H(+) (RHEA:51020)

Enzymes curated in Swiss-Prot (2 proteins, 1 organisms):
- Pseudomonas putida (strain ATCC 47054 / DSM 6125 / CFBP 8728 / NCIMB 11950 / KT2440): pedH, Quinoprotein alcohol dehydrogenase PedH (Q88JH0; physiological direction left-to-right; curator inference; PMID:28655819); pedE, Quinoprotein alcohol dehydrogenase PedE (Q88JH5; physiological direction left-to-right; curator inference; PMID:28655819)

Literature: PMID:28655819
